MNXR172788: reaction in the MetaNetX namespace

Reaction: AKR4C8 + NADPH = Enzyme-ligand complex
Not balanced or not checked.
Compounds:
- AKR4C8 (MNXM1100159; sabiorkM:31017)
- NADPH (MNXM738702; chebi:57783), C21H26N7O17P3, charge -4, SMILES NC(=O)C1=CN([C@@H]2O[C@H](COP(=O)([O-])OP(=O)([O-])OC[C@H]3O[C@@H](N4C=NC5=C4N=CN=C5N)[C@H](OP(=O)([O-])[O-])[C@@H]3O)[C@@H](O)[C@H]2O)C=CC1
- Enzyme-ligand complex (MNXM162296; sabiorkM:29030)
EC numbers: 1.1.1

The same reaction in each source database:
- SABIO-RK 14998: NADPH + AKR4C8 = Enzyme-ligand complex
